ZC3H12A: innate immunity interactions
Curated in InnateDB. Organism: Homo sapiens.

- SMAD3 physically associates with ZC3H12A (physical association). coimmunoprecipitation, epithelial cell, embryonic kidney cell line, PMID 21988832